Equation: [(1->4)-alpha-D-galacturonosyl methyl ester](n) = [(1->4)-alpha-D-galacturonosyl methyl ester](n-1) + 4-deoxy-6-O-methyl-L-threo-hex-4-enopyranuronate
Left side:
- [(1->4)-alpha-D-galacturonosyl methyl ester](n): POLYMER:14573; formula H2O(C7H10O6)n, charge (0)(0)n; polymer of CHEBI:140522
Right side:
- [(1->4)-alpha-D-galacturonosyl methyl ester](n-1): POLYMER:16094; formula H2O(C7H10O6)n-1, charge (0)(0)n-1; polymer of CHEBI:140522
- 4-deoxy-6-O-methyl-L-threo-hex-4-enopyranuronate: CHEBI:145031; formula C7H10O6, charge 0; SMILES COC(=O)C1=C[C@H](O)[C@@H](O)C(O)O1
Status: approved, chemically balanced.

Literature: PMID:25610636

Enzyme classification: EC 4.2.2.27, pectin monosaccharide-lyase
Cross-references: MetaCyc RXN-19794
Rhea entry RHEA:62440.
